AMPK is activated by high AMP (adenosine monophosphate) levels and by AMPK-kinase
Clinical Spectrum of PRKAG2 Syndrome. Andrea Giuseppe Porto, et al. Circ Arrhythm Electrophysiol. ;9(1):10.1161/CIRCEP.115.003121 e003121. PMC4704128, F1

AMPK is activated by high AMP (adenosine monophosphate) levels and by AMPK-kinase. It acts by enhancing glucose and lipids metabolism in order to elevate intracellular ATP. The enzyme also regulates the creatine kinase activity to reduce the ATP depletion. AMPK is also implicated in cardiac development, growth, and regeneration acting through PKB activation and insulin sensitivity. The dysfunction of the enzyme caused by mutations in its γ2 regulatory subunit can cause alterations in numerous secondary pathways and to the unregulated activation of nuclear transcriptional factors. All these effects can lead to cardiac hypertrophy, improper glycogen accumulation, ion channel dysfunctions, altered atrio-ventricular (AV) septation and ATP utilization by sarcomere, which seem to be the substrates for the various clinical features of PRKAG2 syndrome.PKB: protein kinase B; Red arrows: pathological pathway; Yellow arrows: normal pathway.

Possible Homo sapiens genes, matched automatically to the figure's text: ATP8A2, LONP1, APRT, MFAP1, PRKAA1, PRKAA2, PRKAB1, PRKAB2, PRKAG1, PRKAG2, PRKAG3, GPR162
